EC 1.1.99.18: cellobiose dehydrogenase (acceptor) (BRENDA) (part 11 of 11)
Reaction: cellobiose + acceptor = cellobiono-1,5-lactone + reduced acceptor

Protein in Cerrena unicolor VKM F-3196: S5R9V1 [Lisov 2018]
Substrates and products in Cerrena unicolor VKM F-3196: cellobiose + 2,6-dichloroindophenol -> cellobiono-1,5-lactone + reduced 2,6-dichloroindophenol (with 2,6-dichloroindophenol as acceptor the enzyme catalyzes the oxidation of cellobiose more efficiently than lactose) [Lisov 2018]; lactose + 2,6-dichloroindophenol -> 4-O-(beta-D-galactopyranosyl)-D-glucono-1,5-lactone + reduced 2,6-dichloroindophenol [Lisov 2018]

Protein in Phanerodontia chrysosporium ME-446: studied in [Costa-Ferreira 1994]
Substrates and products in Phanerodontia chrysosporium ME-446: cellobiose + acceptor -> cellobiono-1,5-lactone + reduced acceptor [Costa-Ferreira 1994]

Protein in Phanerodontia chrysosporium CMI 172727: studied in [Jones 1988]
Substrates and products in Phanerodontia chrysosporium CMI 172727: cellobiose + O2 -> cellobiono-1,5-lactone + H2O2 [Jones 1988]

Protein in Trametes cinnabarina MUCL39533 PC330: studied in [Vanhulle 2007]
Substrates and products in Trametes cinnabarina MUCL39533 PC330: cellobiose + acceptor -> cellobiono-1,5-lactone + reduced acceptor (2,6-dichlorophenol-indophenol decolouration assay, decolourisation of the anthraquinonic dyes ABu62 and ABu281, no activity in RBu19) [Vanhulle 2007]

Protein in Trametes sanguinea MUCL 41582 PS7: studied in [Vanhulle 2007]
Substrates and products in Trametes sanguinea MUCL 41582 PS7: cellobiose + 2,6-dichlorophenol-indophenol -> cellobiono-1,5-lactone + reduced 2,6-dichlorophenol-indophenol (2,6-dichlorophenol-indophenol decolouration assay, decolourisation of the anthraquinonic dyes ABu62 and ABu281, no activity in RBu19) [Vanhulle 2007]

Protein in Trametes pubescens MBB89 / CBS 696.94: studied in [Enayatzamir 2009]
Substrates and products in Trametes pubescens MBB89 / CBS 696.94: lactose + 2,6-dichlorophenol-indophenol -> ? [Enayatzamir 2009]

Protein in Phanerochaete sordida MB 66: studied in [Tasca 2008b]
Substrates and products in Phanerochaete sordida MB 66: lactose + acceptor -> ? + reduced acceptor [Tasca 2008b]

Protein in Neurospora crassa ATCC 24698: cdh-1 (Q7RXM0) [Phillips 2011, Tan 2015, Laurent 2019]
Natural substrates and products in Neurospora crassa ATCC 24698: cellobiose + acceptor -> cellobiono-1,5-lactone + reduced acceptor [Tan 2015]

References:
[Costa-Ferreira 1994] Costa-Ferreira, M.; Ander, P.; Duarte, J. On the relationship between cellobiose dehydrogenase and cellobiose:quinone oxidoreductase under conditions where [14C]DHP is mineralized by whole cultures of Phanerochoaete chrysosporium (1994), Enzyme Microb. Technol., 16, 771-776.
[Jones 1988] Jones, G.D.; Wilson, M.T. Rapid kinetic studies of the reduction of cellobiose oxidase from the white-rot fungus Sporotrichum pulverulentum by cellobiose (1988), Biochem. J., 256, 713-718.
[Vanhulle 2007] Vanhulle, S.; Enaud, E.; Trovaslet, M.; Nouaimeh, N.; Bols, C.; Keshavarz, T.; Tron, T.; Sannia, G.; Corbisier, A. Overlap of laccases/cellobiose dehydrogenase activities during the decolourization of anthraquinonic dyes with close chemical structures by Pycnoporus strains (2007), Enzyme Microb. Technol., 40, 1723-1731.
[Enayatzamir 2009] Enayatzamir, K.; Tabandeh, F.; Yakhchali, B.; Alikhani, H.A.; Rodriguez Couto, S. Assessment of the joint effect of laccase and cellobiose dehydrogenase on the decolouration of different synthetic dyes (2009), J. Hazard. Mater., 169, 176-181.
[Tasca 2008b] Tasca, F.; Gorton, L.; Harreither, W.; Haltrich, D.; Ludwig, R.; Nöll, G. Direct electron transfer at cellobiose dehydrogenase modified anodes for biofuel cells (2008), J. Phys. Chem. C Nanomater. Interfaces, 112, 9956-9961.
[Phillips 2011] Phillips, C.; Beeson, W.; Cate, J.; Marletta, M. Cellobiose dehydrogenase and a copper-dependent polysaccharide monooxygenase potentiate cellulose degradation by Neurospora crassa (2011), ACS Chem. Biol., 6, 1399-1406.
[Tan 2015] Tan, T.C.; Kracher, D.; Gandini, R.; Sygmund, C.; Kittl, R.; Haltrich, D.; Haellberg, B.M.; Ludwig, R.; Divne, C. Structural basis for cellobiose dehydrogenase action during oxidative cellulose degradation (2015), Nat. Commun., 6, 7542.
[Laurent 2019] Laurent, C.V.F.P.; Breslmayr, E.; Tunega, D.; Ludwig, R.; Oostenbrink, C. Interaction between cellobiose dehydrogenase and lytic polysaccharide monooxygenase (2019), Biochemistry, 58, 1226-1235 .
[Lisov 2018] Lisov, A.V.; Belova, O.V.; Vinokurova, N.G.; Semashko, T.V.; Lobanok, A.G.; Leontievsky, A.A. Transformation of cellobiose during the interaction of cellobiose dehydrogenase and beta-glucosidase of Cerrena unicolor (2018), J. Basic Microbiol., 58, 322-330 .